Relations of Homo sapiens TTTY3 in Comparative Toxicogenomics Database, through Pathway Commons

TTTY3 is affected by malathion [PMID 37047231]; permethrin [PMID 37047231]; silicon dioxide [PMID 25895662].